Curated chemical-gene interactions, Comparative Toxicogenomics Database
Organism: Bos taurus

The compound results in increased expression of mRNA:
- ABCB1 (PMID 23164983)

The compound results in increased expression of protein:
- ABCB1 (PMID 23164983)

Interactions in context:
- [the compound co-treated with Colforsin] results in increased expression of ABCB1 protein (PMID 23164983)

Compound: Rifampin (MeSH D012293)
